Reaction: NADH (MNXM10) + acetyl-CoA (MNXM1104266) + FADH2 (MNXM1105762) + C16:1 fatty acyl-coa, derived from C18:1 (MNXM162823) = FAD (MNXM1364149) + Vaccenyl coenzyme A (MNXM4868) + CoA (MNXM727276) + NAD(+) (MNXM8) + H2O (WATER)
Not balanced or not checked.
Compounds:
- NADH (MNXM10; chebi:57945), C21H27N7O14P2, charge -2, SMILES NC(=O)C1=CN([C@@H]2O[C@H](COP(=O)([O-])OP(=O)([O-])OC[C@H]3O[C@@H](N4C=NC5=C4N=CN=C5N)[C@H](O)[C@@H]3O)[C@@H](O)[C@H]2O)C=CC1
- acetyl-CoA (MNXM1104266; chebi:57288), C23H34N7O17P3S, charge -4, SMILES CC(=O)SCCNC(=O)CCNC(=O)[C@H](O)C(C)(C)COP(=O)([O-])OP(=O)([O-])OC[C@H]1O[C@@H](N2C=NC3=C2N=CN=C3N)[C@H](O)[C@@H]1OP(=O)([O-])[O-]
- FADH2 (MNXM1105762; chebi:58307), C27H33N9O15P2, charge -2, SMILES CC1=CC2=C(C=C1C)N(C[C@H](O)[C@H](O)[C@H](O)COP(=O)([O-])OP(=O)([O-])OC[C@H]1O[C@@H](N3C=NC4=C3N=CN=C4N)[C@H](O)[C@@H]1O)C1=C(N2)C(=O)NC(=O)N1
- C16:1 fatty acyl-coa, derived from C18:1 (MNXM162823; biggM:c161_7Ecoa)
- FAD (MNXM1364149; chebi:57692), C27H33N9O15P2, charge 0, SMILES CC1=CC2=C(C=C1C)N(C[C@H](O)[C@H](O)[C@H](O)COP(=O)(O)OP(=O)(O)OC[C@H]1O[C@@H](N3C=NC4=C3N=CN=C4N)[C@H](O)[C@@H]1O)C1=NC(=O)NC(=O)C1=N2
- Vaccenyl coenzyme A (MNXM4868; biggM:vacccoa), C39H68N7O17P3S, charge 0, SMILES CCCCCC/C=C\CCCCCCCCCC(=O)SCCN=C(O)CCN=C(O)C(O)C(C)(C)COP(=O)(O)OP(=O)(O)OC[C@H]1O[C@@H](N2C=NC3=C(N)N=CN=C32)[C@H](O)[C@@H]1OP(=O)(O)O
- CoA (MNXM727276; chebi:57287), C21H32N7O16P3S, charge -4, SMILES CC(C)(COP(=O)([O-])OP(=O)([O-])OC[C@H]1O[C@@H](N2C=NC3=C2N=CN=C3N)[C@H](O)[C@@H]1OP(=O)([O-])[O-])[C@@H](O)C(=O)NCCC(=O)NCCS
- NAD(+) (MNXM8; chebi:57540), C21H26N7O14P2, charge -1, SMILES NC(=O)C1=CC=C[N+]([C@@H]2O[C@H](COP(=O)([O-])OP(=O)([O-])OC[C@H]3O[C@@H](N4C=NC5=C4N=CN=C5N)[C@H](O)[C@@H]3O)[C@@H](O)[C@H]2O)=C1
- H2O (WATER; mnx:WATER), H2O, charge 0, SMILES [H]O[H]

The same reaction in each source database:
- BiGG: Acetyl-CoA + Flavin adenine dinucleotide reduced + H+ + Nicotinamide adenine dinucleotide - reduced + C16:1 fatty acyl-coa, derived from C18:1 = Coenzyme A + Flavin adenine dinucleotide oxidized + H2O H2O + Nicotinamide adenine dinucleotide + Vaccenyl coenzyme A

Names: Beta oxidation fatty acid

Source identifiers: BiGG FAOXC181_11Em
MetaNetX MNXR99318
